Organism: Homo sapiens
Category: Metabolite Pathway / Drug Action

## Summary
Paritaprevir is a direct acting antiviral agent used in combination with other antiviral agents for the treatment of Hepatitis C Virus (HCV) infections. Hepatitis C virus lipoviroparticles enter target hepatocytes via receptor-mediated endocytosis. The lipoviroparticles attach to LDL-R and SR-B1, and then the virus binds to CD81 and subsequently claudin-1 and occludin, which mediate the late steps of viral entry. The virus is internalized by clathrin-dependent endocytosis. RNA is released from the mature Hepatitis C virion and translated at the rough endoplasmic reticulum into a single Genome polyprotein. Paritaprevir accumulates in the liver after uptake into hepatocytes via solute carrier organic anion transporter family member 1B1. Paritaprevir inhibits NS3/4A protease, which is an enzyme that cleaves the heptatitis C virus polyprotein downstream of the NS3 proteolytic site, which generates nonstructural proteins NS3, NS4A, NS4B, NS5A, and NS5B. These proteins are required in viral RNA replication, therefore because of the inhibition of their formation, RNA replication cannot occur. Because RNA replication does not occur, the mature virion is unable to form. At higher concentration above their antiviral half-maximal effective concentration (EC50), Paritaprevir and other NS3/4A inhibitors also restore interferon (IFN)-signaling pathways that are thought to be disrupted by NS3/4A protease and recover innate immune processes. NS3/4A protease cleaves two essential adaptor proteins that initiate signaling leading to activation of IFN regulatory factor 3 and IFN-α/β synthesis, which are mitochondrial antiviral-signaling proteins.

## Proteins
Solute carrier organic anion transporter family member 1B1 (SLCO1B1, Q9Y6L6)

## Compounds and other labels in the diagram
Inhibition; Liver; Magnesium; Protein; Ribosome; Zinc (II) ion

## References
PMID 25680759, PMID 27357277, PMID 27217519, PMID 25585348, PMID 23463199, PMID 29126136, PMID 10358072, PMID 10601278, PMID 10644574

Pathway: Paritaprevir Action Pathway (SMP0125954, PW127526)